Pathway: glycolysis
Organism: Staphylococcus epidermidis (strain ATCC 35984 / DSM 28319 / BCRC 17069 / CCUG 31568 / BM 3577 / RP62A)

Class: Carbohydrate degradation

Sub-pathway: D-glyceraldehyde 3-phosphate and glycerone phosphate from D-glucose
Step 2 of 4: Glucose-6-phosphate isomerase, gene pgi (SERP0550), UniProt Q5HQJ9, EC 5.3.1.9
  alpha-D-glucose 6-phosphate = beta-D-fructose 6-phosphate [RHEA:11816]
  Location: Cytoplasm
  Evidence for the pathway: by sequence model
Step 3 of 4: ATP-dependent 6-phosphofructokinase, gene pfkA (SERP1262), UniProt Q5HNK6, EC 2.7.1.11
  beta-D-fructose 6-phosphate + ATP = beta-D-fructose 1,6-bisphosphate + ADP + H(+) [RHEA:16109]
  Cofactors: Mg(2+)
  Regulation: Allosterically activated by ADP and other diphosphonucleosides, and allosterically inhibited by phosphoenolpyruvate.
  Location: Cytoplasm
  Function: Catalyzes the phosphorylation of D-fructose 6-phosphate to fructose 1,6-bisphosphate by ATP, the first committing step of glycolysis.
  Evidence for the pathway: by sequence model
Step 4 of 4: Fructose-bisphosphate aldolase, gene fba (SERP1732), UniProt Q5HM97, EC 4.1.2.13
  beta-D-fructose 1,6-bisphosphate = D-glyceraldehyde 3-phosphate + dihydroxyacetone phosphate [RHEA:14729]
  Cofactors: Zn(2+)
  Function: Catalyzes the aldol condensation of dihydroxyacetone phosphate (DHAP or glycerone-phosphate) with glyceraldehyde 3-phosphate (G3P) to form fructose 1,6-bisphosphate (FBP) in gluconeogenesis and the reverse reaction in glycolysis.
Step 4 of 4: Fructose-bisphosphate aldolase class 1, gene fda (SERP2166), UniProt Q5HL21, EC 4.1.2.13
  beta-D-fructose 1,6-bisphosphate = D-glyceraldehyde 3-phosphate + dihydroxyacetone phosphate [RHEA:14729]
  Evidence for the pathway: by sequence model

Sub-pathway: D-glyceraldehyde 3-phosphate from glycerone phosphate
Step 1 of 1: Triosephosphate isomerase, gene tpiA (SERP0444), UniProt Q5HQV2, EC 5.3.1.1
  D-glyceraldehyde 3-phosphate = dihydroxyacetone phosphate [RHEA:18585]
  Location: Cytoplasm
  Evidence for the pathway: by sequence model

Sub-pathway: pyruvate from D-glyceraldehyde 3-phosphate
Step 1 of 5: Glyceraldehyde-3-phosphate dehydrogenase 1, gene gapA1 (SERP0442), UniProt Q5HQV4, EC 1.2.1.12
  D-glyceraldehyde 3-phosphate + phosphate + NAD(+) = (2R)-3-phospho-glyceroyl phosphate + NADH + H(+) [RHEA:10300]
  Location: Cytoplasm
  Evidence for the pathway: curator inference
Step 1 of 5: Glyceraldehyde-3-phosphate dehydrogenase 2, gene gapA2 (SERP1250), UniProt Q5HNL7, EC 1.2.1.12
  D-glyceraldehyde 3-phosphate + phosphate + NAD(+) = (2R)-3-phospho-glyceroyl phosphate + NADH + H(+) [RHEA:10300]
  Location: Cytoplasm
  Evidence for the pathway: curator inference
Step 2 of 5: Phosphoglycerate kinase, gene pgk (SERP0443), UniProt Q5HQV3, EC 2.7.2.3
  (2R)-3-phosphoglycerate + ATP = (2R)-3-phospho-glyceroyl phosphate + ADP [RHEA:14801]
  Location: Cytoplasm
  Evidence for the pathway: by sequence model
Step 3 of 5: 2,3-bisphosphoglycerate-dependent phosphoglycerate mutase, gene gpmA (SERP2007), UniProt Q5HLI0, EC 5.4.2.11
  (2R)-2-phosphoglycerate = (2R)-3-phosphoglycerate [RHEA:15901]
  Function: Catalyzes the interconversion of 2-phosphoglycerate and 3-phosphoglycerate.
  Evidence for the pathway: by sequence model
Step 3 of 5: 2,3-bisphosphoglycerate-independent phosphoglycerate mutase, gene gpmI (SERP0445), UniProt Q5HQV1, EC 5.4.2.12
  (2R)-2-phosphoglycerate = (2R)-3-phosphoglycerate [RHEA:15901]
  Cofactors: Mn(2+)
  Function: Catalyzes the interconversion of 2-phosphoglycerate and 3-phosphoglycerate.
  Evidence for the pathway: by sequence model
Step 4 of 5: Enolase, gene eno (SERP0446), UniProt Q5HQV0, EC 4.2.1.11
  (2R)-2-phosphoglycerate = phosphoenolpyruvate + H2O [RHEA:10164]
  Cofactors: Mg(2+)
  Location: Cytoplasm. Secreted. Cell surface
  Function: Catalyzes the reversible conversion of 2-phosphoglycerate (2-PG) into phosphoenolpyruvate (PEP). It is essential for the degradation of carbohydrates via glycolysis.
  Evidence for the pathway: by sequence model
Step 5 of 5: Pyruvate kinase, gene pyk (SERP1261), UniProt Q5HNK7, EC 2.7.1.40
  pyruvate + ATP = phosphoenolpyruvate + ADP + H(+) [RHEA:18157]
  Cofactors: Mg(2+), K(+)
